Curated chemical-gene interactions, Comparative Toxicogenomics Database
Organism: Sus scrofa

Interactions in context:
- the compound inhibits the reaction [Cisplatin results in increased expression of TP53] (PMID 20603111)

Compound: mangostin (MeSH C021053)
